PTMA (prothymosin, alpha)
Signalling relations curated in SPIKE. Organism: Homo sapiens.

- Upstream: MYC activates (+) PTMA by transcription regulation. MYC putative target genes [Zeller 2006, PMID 17093053]
- Interacts with: CDK2 (IP) [PMID 16189514]; RAN (IP) [PMID 16189514]; RCC1 (IP) [PMID 16189514]; NCOR1 (IP) [PMID 16713569]; VHL (Y2H) [PMID 17145710]; CDK4 (IP) [PMID 16189514]; CREBBP (IP) [PMID 16713569]; PHB2 (IP) [PMID 16189514]; EP300 (IP) [PMID 16713569]; HSPA1A (IP) [PMID 16713569]; PCNA (IP) [PMID 16713569]; NUP62 (IP) [PMID 16189514]; HDAC2 (IP) [PMID 16713569]; SET (IP) [PMID 15556635, 16189514]; CDK1 (IP) [PMID 16189514]; HDAC1 (IP) [PMID 16713569]; KPNA2 (IP) [PMID 16713569]; KPNB1 (IP) [PMID 16713569]